Phosphatidylethanolamine biosynthesis in Gluconacetobacter diazotrophicus (strain ATCC 49037 / DSM 5601 / CCUG 37298 / CIP 103539 / LMG 7603 / PAl5)

Class: Phospholipid metabolism

Sub-pathway: phosphatidylethanolamine from CDP-diacylglycerol
Step 2 of 2: Phosphatidylserine decarboxylase proenzyme, gene psd (GDI3308), UniProt A9H1G5, EC 4.1.1.65
  a 1,2-diacyl-sn-glycero-3-phospho-L-serine + H(+) = a 1,2-diacyl-sn-glycero-3-phosphoethanolamine + CO2 [RHEA:20828]
  Cofactors: pyruvate
  Location: Cell membrane; Peripheral membrane protein
  Evidence for the pathway: by sequence model
